Automatic matches of the figure's words to Homo sapiens gene names (unchecked): PTCRA, NDUFAB1, TNK2

Caption: Conceptual design and biological implementation of the oscillatory circuit metabolator in Fung et al. []. (a) Conceptual design. The metabolator consists of two interconverting metabolite pools M1 and M2; their interconversions are catalyzed by the enzymes E1 and E2. Dashed lines indicate positive (arrow) and negative (blunt bar) regulation by M2 at the transcriptional or translational level; the accumulation of M2 represses E1 and induces E2. The circuit functions as follows. Influx into the circuit (from upstream processes) increases the concentration of M1, which is converted to M2 by E1. Initially the concentration of M1 is high and M2 is low. However, M2 gradually accumulates causing E1 to be repressed and E2 to be induced, eventually causing a net conversion of M2 to M1, which then starts a new cycle. (b) Biological implementation. The design of the metabolator was implemented using the acetate pathway in E. coli. The M1 pool is acetyl-CoA; the M2 pool consists of AcP, OAc−, and HOAc. Pta and Acs correspond to enzymes E1 and E2. Pta converts Acetyl-CoA to AcP, and AcP is further converted to OAc− by Ack. The protonated form of OAc− (HOAc) is permeable across the cell membrane. AcP is used as a signaling molecule and functions as follows. When AcP builds up, it will activate promoter glnAp2 through phosphorylation. The promoter glnAp2 controls the expression of Acs and lac repressor (LacI), and LacI in turn represses the expression of Pta. Ack: acetate kinase; AcP: acetyl phosphate; Acs: acetyl-CoA synthetase; HOAc: protonated form of acetate; LacI: lac repressor; OAc−: acetate; Pta: phosphate acetyltransferase (adapted from Fung et al. []).
Paper: Mathematical Modeling: Bridging the Gap between Concept and Realization in Synthetic Biology. Yuting Zheng, et al. J Biomed Biotechnol. 2010;2010:541609. PMC2878679, F3
Pathway figure: Conceptual design and biological implementation of the oscillatory circuit metabolator in Fung et al
